Ubiquinone biosynthesis in Aliivibrio fischeri (strain ATCC 700601 / ES114) (Vibrio fischeri)

Class: Cofactor biosynthesis

Member: 4-hydroxybenzoate octaprenyltransferase, gene ubiA (VF_2444), UniProt Q5E207, EC 2.5.1.39
  all-trans-octaprenyl diphosphate + 4-hydroxybenzoate = 4-hydroxy-3-(all-trans-octaprenyl)benzoate + diphosphate [RHEA:27782]
  Cofactors: Mg(2+)
  Location: Cell inner membrane; Multi-pass membrane protein
  Function: Catalyzes the prenylation of para-hydroxybenzoate (PHB) with an all-trans polyprenyl group. Mediates the second step in the final reaction sequence of ubiquinone-8 (UQ-8) biosynthesis, which is the condensation of the polyisoprenoid side chain with PHB, generating the first membrane-bound Q intermediate 3-octaprenyl-4-hydroxybenzoate.
  Evidence for the pathway: by sequence model
Member: Probable chorismate pyruvate-lyase, gene ubiC (VF_2445), UniProt Q5E206, EC 4.1.3.40
  chorismate = 4-hydroxybenzoate + pyruvate [RHEA:16505]
  Location: Cytoplasm
  Evidence for the pathway: by sequence model
Member: 3-octaprenyl-4-hydroxybenzoate carboxy-lyase, gene ubiD (VF_0060), UniProt Q5E8U1, EC 4.1.1.-
  Cofactors: a divalent metal cation
  Location: Cell membrane; Peripheral membrane protein
  Function: Catalyzes the decarboxylation of 3-octaprenyl-4-hydroxy benzoate to 2-octaprenylphenol.
Member: Ubiquinone biosynthesis O-methyltransferase, gene ubiG (VF_1203), UniProt Q5E5J8, EC 2.1.1.222, 2.1.1.64
  a 3-demethylubiquinol + S-adenosyl-L-methionine = a ubiquinol + S-adenosyl-L-homocysteine + H(+) [RHEA:44380]
  a 3-(all-trans-polyprenyl)benzene-1,2-diol + S-adenosyl-L-methionine = a 2-methoxy-6-(all-trans-polyprenyl)phenol + S-adenosyl-L-homocysteine + H(+) [RHEA:31411]
  Evidence for the pathway: by sequence model
Regulator: Probable protein kinase UbiB, gene ubiB (VF_0048), UniProt Q5E8V3, EC 2.7.-.-
  Location: Cell inner membrane; Single-pass membrane protein
  Function: Is probably a protein kinase regulator of UbiI activity which is involved in aerobic coenzyme Q (ubiquinone) biosynthesis.
